bergamotene biosynthesis II

Source: MetaCyc pathway diagram

Identifier: PWY-6244

Processes:
1. DMAPP + 2 IPP => 2 diphosphate + (2Z,6Z)-farnesyl diphosphate
   catalysed by: Z,Z-farnesyl pyrophosphate synthase
2. (2Z,6Z)-farnesyl diphosphate => diphosphate + (+)-endo-β-bergamotene
   catalysed by: santalene and bergamontene synthase
3. (2Z,6Z)-farnesyl diphosphate => (-)-endo-α-bergamotene + diphosphate
   catalysed by: santalene and bergamontene synthase
